Organism: Paenibacillus macquariensis (Bacillus macquariensis)

Sub-pathway: D-glyceraldehyde 3-phosphate and glycerone phosphate from D-glucose
Step 3 of 4: ATP-dependent 6-phosphofructokinase, gene pfkA, UniProt Q59214, EC 2.7.1.11
  beta-D-fructose 6-phosphate + ATP = beta-D-fructose 1,6-bisphosphate + ADP + H(+) [RHEA:16109]
  Cofactors: Mg(2+)
  Regulation: Allosterically activated by ADP and other diphosphonucleosides, and allosterically inhibited by phosphoenolpyruvate.
  Location: Cytoplasm
  Evidence for the pathway: by sequence model

Pathway: glycolysis (carbohydrate degradation) in Paenibacillus macquariensis (Bacillus macquariensis).
